Thoc6 (MGI:MGI:2677480)
Organism: Mus musculus
Type: Gene Ontology causal activity model

Annotated activities:
- Thoc6 has protein binding; input Thoc2 [PMID 24315442]